An enzyme

## Reaction
(+)-cis-isopulegone + NADP+ = (-)-isopiperitenone + NADPH + H+

## Reactions in KEGG
(-)-Isopiperitenone + NADPH + H+ <=> (+)-cis-Isopulegone + NADP+ (R06417)

## Substrates
(+)-cis-isopulegone; NADP+

## Products
(-)-isopiperitenone; NADPH; H+

## Pathways
Monoterpenoid biosynthesis (map00902)
Biosynthesis of secondary metabolites (map01110)

The enzyme described above: (-)-isopiperitenone reductase
EC 1.3.1.82
Class: Oxidoreductases > Acting on the CH-CH group of donors > With NAD+ or NADP+ as acceptor
Systematic name: (+)-cis-isopulegone:NADP+ oxidoreductase

## Comment
The reaction occurs in the opposite direction to that shown above. The enzyme participates in the menthol-biosynthesis pathway of Mentha plants. (+)-Pulegone, (+)-cis-isopulegone and (-)-menthone are not substrates. The enzyme has a preference for NADPH as the reductant, with NADH being a poor substitute [2]. The enzyme is highly regioselective for the reduction of the endocyclic 1,2-double bond, and is stereoselective, producing only the 1R-configured product. It is a member of the short-chain dehydrogenase/reductase superfamily.

## Orthologs
(-)-isopiperitenone reductase (K15091)

## History
EC 1.3.1.82 created 2008

## References
Croteau R and Venkatachalam KV. Metabolism of monoterpenes: demonstration that (+)-cis-isopulegone, not piperitenone, is the key intermediate in the conversion of (-)-isopiperitenone to (+)-pulegone in peppermint (Mentha piperita). Arch Biochem Biophys 249:306-15 (1986) PMID:3755881
Ringer KL et al. Monoterpene double-bond reductases of the (-)-menthol biosynthetic pathway: isolation and characterization of cDNAs encoding (-)-isopiperitenone reductase and (+)-pulegone reductase of peppermint. Arch Biochem Biophys 418:80-92 (2003) PMID:13679086
